# The Conotoxin J (CTx J) Family (TC 8.B.38)

Transporter Classification Database family. Class 8: Accessory Factors Involved in Transport; subclass 8.B: Ribosomally synthesized protein/peptide toxins/agonists that target channels and carriers.

The Conotoxin J (CTx J) Family This family consists of conotoxins of about 60 - 80 aas with one or sometimes two putative TMSs.